Complex: Lrp4-Psen1 complex
Organism: Rattus norvegicus
Source: CORUM 5.0

Subunits:
1. Lrp4
2. Psen1